Relations of Homo sapiens 2-ammonio-2-deoxy-D-glucopyranose in HumanCyc, through Pathway Commons
Pathway Commons derived these pairs by rule from the database's reactions. Any PMIDs belong to those reactions, and may not test the pair.

2-ammonio-2-deoxy-D-glucopyranose is produced from N-sulfo-D-glucosamine.
2-ammonio-2-deoxy-D-glucopyranose is used to produce 2-ammonio-2-deoxy-D-glucopyranose 6-phosphate(1-); adenosine 5'-monophosphate(2-).
2-ammonio-2-deoxy-D-glucopyranose reacts with ADP(3-).